RHEA:14053: 3-deoxy-8-phosphooctulonate synthase (part 2 of 2)

Enzyme classification: EC 2.5.1.55, 3-deoxy-8-phosphooctulonate synthase
Equation: D-arabinose 5-phosphate + phosphoenolpyruvate + H2O = 3-deoxy-alpha-D-manno-2-octulosonate-8-phosphate + phosphate
Participants:
- D-arabinose 5-phosphate [aldehydo-D-arabinose 5-phosphate(2−)]: CHEBI:57693; formula C5H9O8P, charge -2; SMILES O=C[C@@H](O)[C@H](O)[C@H](O)COP(=O)([O-])[O-]
- phosphoenolpyruvate [phosphonatoenolpyruvate]: CHEBI:58702; formula C3H2O6P, charge -3; SMILES C=C(OP(=O)([O-])[O-])C(=O)[O-]
- H2O [water]: CHEBI:15377; formula H2O, charge 0; SMILES O
- 3-deoxy-alpha-D-manno-2-octulosonate-8-phosphate [3-deoxy-α-D-manno-2-octulosonate-8-phosphate(3−)]: CHEBI:85985; formula C8H12O11P, charge -3; SMILES O=C([O-])[C@@]1(O)C[C@@H](O)[C@@H](O)[C@@H]([C@H](O)COP(=O)([O-])[O-])O1
- phosphate [hydrogenphosphate]: CHEBI:43474; formula HO4P, charge -2; SMILES O=P([O-])([O-])O
Reaction SMILES (left to right): [H]C(=O)[C@@H](O)[C@H](O)[C@H](O)COP(=O)([O-])[O-].C=C(OP(=O)([O-])[O-])C(=O)[O-].[H]O[H]>>[H][C@]1([C@H](O)COP(=O)([O-])[O-])O[C@@](O)(C(=O)[O-])C[C@@H](O)[C@H]1O.O=P([O-])([O-])O
Status: approved, chemically balanced.
Gene Ontology function: GO:0008676 3-deoxy-8-phosphooctulonate synthase activity
Cross-references: EcoCyc KDO-8PSYNTH-RXN; MetaCyc KDO-8PSYNTH-RXN; KEGG R03254

- Legionella pneumophila (strain Lens): kdsA, 2-dehydro-3-deoxyphosphooctonate aldolase (Q5WXA7; by sequence model)
- Legionella pneumophila (strain Paris): kdsA, 2-dehydro-3-deoxyphosphooctonate aldolase (Q5X5Y5; by sequence model)
- Legionella pneumophila subsp. pneumophila (strain Philadelphia 1 / ATCC 33152 / DSM 7513): kdsA, 2-dehydro-3-deoxyphosphooctonate aldolase (Q5ZWA3; by sequence model)
- Leptospira interrogans serogroup Icterohaemorrhagiae serovar Lai (strain 56601): kdsA, 2-dehydro-3-deoxyphosphooctonate aldolase (Q8F3J4; by sequence model)
- Leptospira interrogans serogroup Icterohaemorrhagiae serovar copenhageni (strain Fiocruz L1-130): kdsA, 2-dehydro-3-deoxyphosphooctonate aldolase (P61656; by sequence model)
- Leptothrix cholodnii (strain ATCC 51168 / LMG 8142 / SP-6) (Leptothrix discophora (strain SP-6)): kdsA, 2-dehydro-3-deoxyphosphooctonate aldolase (B1Y4K5; by sequence model)
- Magnetococcus marinus (strain ATCC BAA-1437 / JCM 17883 / MC-1): kdsA, 2-dehydro-3-deoxyphosphooctonate aldolase (A0L7X4; by sequence model)
- Mannheimia haemolytica (Pasteurella haemolytica): kdsA, 2-dehydro-3-deoxyphosphooctonate aldolase (P95514)
- Mannheimia succiniciproducens (strain KCTC 0769BP / MBEL55E): kdsA, 2-dehydro-3-deoxyphosphooctonate aldolase (Q65TB4; by sequence model)
- Marinobacter nauticus (strain ATCC 700491 / DSM 11845 / VT8) (Marinobacter aquaeolei): kdsA, 2-dehydro-3-deoxyphosphooctonate aldolase (A1TZ47; by sequence model)
- Mesorhizobium japonicum (strain LMG 29417 / CECT 9101 / MAFF 303099) (Mesorhizobium loti (strain MAFF 303099)): kdsA, 2-dehydro-3-deoxyphosphooctonate aldolase (Q98MZ6)
- Methylibium petroleiphilum (strain ATCC BAA-1232 / LMG 22953 / PM1): kdsA, 2-dehydro-3-deoxyphosphooctonate aldolase (A2SJR1; by sequence model)
- Methylobacillus flagellatus (strain ATCC 51484 / DSM 6875 / VKM B-1610 / KT): kdsA, 2-dehydro-3-deoxyphosphooctonate aldolase (Q1H010; by sequence model)
- Methylobacterium radiotolerans (strain ATCC 27329 / DSM 1819 / JCM 2831 / NBRC 15690 / NCIMB 10815 / 0-1): kdsA, 2-dehydro-3-deoxyphosphooctonate aldolase (B1LZU2; by sequence model)
- Methylococcus capsulatus (strain ATCC 33009 / NCIMB 11132 / Bath): kdsA, 2-dehydro-3-deoxyphosphooctonate aldolase (Q604M5; by sequence model)
- Neisseria gonorrhoeae (strain ATCC 700825 / FA 1090): kdsA, 2-dehydro-3-deoxyphosphooctonate aldolase (Q5F8Z0; by sequence model)
- Neisseria gonorrhoeae (strain NCCP11945): kdsA, 2-dehydro-3-deoxyphosphooctonate aldolase (B4RMD6; by sequence model)
- Neisseria meningitidis serogroup A / serotype 4A (strain DSM 15465 / Z2491): kdsA, 2-dehydro-3-deoxyphosphooctonate aldolase (Q9JU48; by sequence model)
- Neisseria meningitidis serogroup B (strain ATCC BAA-335 / MC58): kdsA, 2-dehydro-3-deoxyphosphooctonate aldolase (Q9JZ55; by sequence model)
- Neisseria meningitidis serogroup C (strain 053442): kdsA, 2-dehydro-3-deoxyphosphooctonate aldolase (A9LZL2; by sequence model)
- Neisseria meningitidis serogroup C / serotype 2a (strain ATCC 700532 / DSM 15464 / FAM18): kdsA, 2-dehydro-3-deoxyphosphooctonate aldolase (A1KUB4; by sequence model)
- Nitratidesulfovibrio vulgaris (strain ATCC 29579 / DSM 644 / CCUG 34227 / NCIMB 8303 / VKM B-1760 / Hildenborough) (Desulfovibrio vulgaris): kdsA, 2-dehydro-3-deoxyphosphooctonate aldolase (P61654; by sequence model)
- Nitratidesulfovibrio vulgaris (strain DP4) (Desulfovibrio vulgaris): kdsA, 2-dehydro-3-deoxyphosphooctonate aldolase (A1VDL1; by sequence model)
- Nitrobacter hamburgensis (strain DSM 10229 / NCIMB 13809 / X14): kdsA, 2-dehydro-3-deoxyphosphooctonate aldolase (Q1QMJ3; by sequence model)
- Nitrobacter winogradskyi (strain ATCC 25391 / DSM 10237 / CIP 104748 / NCIMB 11846 / Nb-255): kdsA, 2-dehydro-3-deoxyphosphooctonate aldolase (Q3SRK0; by sequence model)
- Nitrosococcus oceani (strain ATCC 19707 / BCRC 17464 / JCM 30415 / NCIMB 11848 / C-107): kdsA, 2-dehydro-3-deoxyphosphooctonate aldolase (Q3JCT2; by sequence model)
- Paraburkholderia phymatum (strain DSM 17167 / CIP 108236 / LMG 21445 / STM815) (Burkholderia phymatum): kdsA, 2-dehydro-3-deoxyphosphooctonate aldolase (B2JIX1; by sequence model)
- Paraburkholderia xenovorans (strain LB400): kdsA, 2-dehydro-3-deoxyphosphooctonate aldolase (Q13X06; by sequence model)
- Paracidovorax citrulli (strain AAC00-1) (Acidovorax citrulli): kdsA, 2-dehydro-3-deoxyphosphooctonate aldolase (A1TLS9; by sequence model)
- Parasynechococcus marenigrum (strain WH8102): kdsA, 2-dehydro-3-deoxyphosphooctonate aldolase (Q7U9S3; by sequence model)
- Pasteurella multocida (strain Pm70): kdsA, 2-dehydro-3-deoxyphosphooctonate aldolase (P57853)
- Pectobacterium atrosepticum (strain SCRI 1043 / ATCC BAA-672) (Erwinia carotovora subsp. atroseptica): kdsA, 2-dehydro-3-deoxyphosphooctonate aldolase (Q6D547; by sequence model)
- Pectobacterium carotovorum subsp. carotovorum (strain PC1): kdsA, 2-dehydro-3-deoxyphosphooctonate aldolase (C6DHX7; by sequence model)
- Pelobacter propionicus (strain DSM 2379 / NBRC 103807 / OttBd1): kdsA, 2-dehydro-3-deoxyphosphooctonate aldolase (A1APG0; by sequence model)
- Photobacterium profundum (strain SS9): kdsA, 2-dehydro-3-deoxyphosphooctonate aldolase (Q6LNB8; by sequence model)
- Photorhabdus laumondii subsp. laumondii (strain DSM 15139 / CIP 105565 / TT01) (Photorhabdus luminescens subsp. laumondii): kdsA, 2-dehydro-3-deoxyphosphooctonate aldolase (Q7N583; by sequence model)
- Pisum sativum (Garden pea) (Lathyrus oleraceus): KDSA, 2-dehydro-3-deoxyphosphooctonate aldolase (O50044; by similarity)
- Polaromonas naphthalenivorans (strain CJ2): kdsA, 2-dehydro-3-deoxyphosphooctonate aldolase (A1VLH2; by sequence model)
- Polaromonas sp. (strain JS666 / ATCC BAA-500): kdsA, 2-dehydro-3-deoxyphosphooctonate aldolase (Q128E6; by sequence model)
- Prochlorococcus marinus (strain MIT 9313): kdsA, 2-dehydro-3-deoxyphosphooctonate aldolase (Q7V4M4; by sequence model)
- Proteus mirabilis (strain HI4320): kdsA, 2-dehydro-3-deoxyphosphooctonate aldolase (B4EVS0; by sequence model)
- Protochlamydia amoebophila (strain UWE25): kdsA, 2-dehydro-3-deoxyphosphooctonate aldolase (Q6MEB3; by sequence model)
- Pseudoalteromonas translucida (strain TAC 125): kdsA, 2-dehydro-3-deoxyphosphooctonate aldolase (Q3IK90; by sequence model)
- Pseudomonas aeruginosa (strain ATCC 15692 / DSM 22644 / CIP 104116 / JCM 14847 / LMG 12228 / 1C / PRS 101 / PAO1): kdsA, 2-dehydro-3-deoxyphosphooctonate aldolase (Q9ZFK4)
- Pseudomonas aeruginosa (strain UCBPP-PA14): kdsA, 2-dehydro-3-deoxyphosphooctonate aldolase (Q02RA8; by sequence model)
- Pseudomonas entomophila (strain DSM 28517 / CCUG 61470 / CECT 7985 / L48): kdsA, 2-dehydro-3-deoxyphosphooctonate aldolase (Q1I645; by sequence model)
- Pseudomonas fluorescens (strain ATCC BAA-477 / NRRL B-23932 / Pf-5): kdsA, 2-dehydro-3-deoxyphosphooctonate aldolase (Q4KHF7; by sequence model)
- Pseudomonas fluorescens (strain Pf0-1): kdsA, 2-dehydro-3-deoxyphosphooctonate aldolase (Q3KH93; by sequence model)
- Pseudomonas fluorescens (strain SBW25): kdsA, 2-dehydro-3-deoxyphosphooctonate aldolase (C3K6H5; by sequence model)
- Pseudomonas paraeruginosa (strain DSM 24068 / PA7) (Pseudomonas aeruginosa (strain PA7)): kdsA, 2-dehydro-3-deoxyphosphooctonate aldolase (A6V1F2; by sequence model)
- Pseudomonas putida (strain ATCC 47054 / DSM 6125 / CFBP 8728 / NCIMB 11950 / KT2440): kdsA2, 2-dehydro-3-deoxyphosphooctonate aldolase 2 (Q88LX0); kdsA1, 2-dehydro-3-deoxyphosphooctonate aldolase 1 (Q88MG0)
- Pseudomonas putida (strain GB-1): kdsA, 2-dehydro-3-deoxyphosphooctonate aldolase (B0KSB8; by sequence model)
- Pseudomonas putida (strain W619): kdsA, 2-dehydro-3-deoxyphosphooctonate aldolase (B1J5Q5; by sequence model)
- Pseudomonas savastanoi pv. phaseolicola (strain 1448A / Race 6) (Pseudomonas syringae pv. phaseolicola (strain 1448A / Race 6)): kdsA, 2-dehydro-3-deoxyphosphooctonate aldolase (Q48F78; by sequence model)
- Pseudomonas syringae pv. syringae (strain B728a): kdsA, 2-dehydro-3-deoxyphosphooctonate aldolase (Q4ZWQ9; by sequence model)
- Pseudomonas syringae pv. tomato (strain ATCC BAA-871 / DC3000): kdsA, 2-dehydro-3-deoxyphosphooctonate aldolase (Q886M4; by sequence model)
- Psychromonas ingrahamii (strain DSM 17664 / CCUG 51855 / 37): kdsA, 2-dehydro-3-deoxyphosphooctonate aldolase (A1SV93; by sequence model)
- Ralstonia nicotianae (strain ATCC BAA-1114 / GMI1000) (Ralstonia solanacearum): kdsA, 2-dehydro-3-deoxyphosphooctonate aldolase (Q8Y0B7; by sequence model)
- Ralstonia pickettii (strain 12J): kdsA, 2-dehydro-3-deoxyphosphooctonate aldolase (B2U9C1; by sequence model)
- Rhizobium meliloti (strain 1021) (Ensifer meliloti) (Sinorhizobium meliloti): kdsA, 2-dehydro-3-deoxyphosphooctonate aldolase (Q92Q99; by sequence model)
- Rhodopirellula baltica (strain DSM 10527 / NCIMB 13988 / SH1): kdsA, 2-dehydro-3-deoxyphosphooctonate aldolase (Q7UQ25; by sequence model)
- Rhodopseudomonas palustris (strain ATCC BAA-98 / CGA009): kdsA, 2-dehydro-3-deoxyphosphooctonate aldolase (P61657; by sequence model)
- Rhodopseudomonas palustris (strain BisB5): kdsA, 2-dehydro-3-deoxyphosphooctonate aldolase (Q136E1; by sequence model)
- Rhodopseudomonas palustris (strain HaA2): kdsA, 2-dehydro-3-deoxyphosphooctonate aldolase (Q2IWC4; by sequence model)
- Rhodopseudomonas palustris (strain TIE-1): kdsA, 2-dehydro-3-deoxyphosphooctonate aldolase (B3Q6L6; by sequence model)
- Rickettsia africae (strain ESF-5): kdsA, 2-dehydro-3-deoxyphosphooctonate aldolase (C3PMA0; by sequence model)
- Rickettsia akari (strain Hartford): kdsA, 2-dehydro-3-deoxyphosphooctonate aldolase (A8GM05; by sequence model)
- Rickettsia bellii (strain OSU 85-389): kdsA, 2-dehydro-3-deoxyphosphooctonate aldolase (A8GUR8; by sequence model)
- Rickettsia bellii (strain RML369-C): kdsA, 2-dehydro-3-deoxyphosphooctonate aldolase (Q1RGT8; by sequence model)
- Rickettsia canadensis (strain McKiel): kdsA, 2-dehydro-3-deoxyphosphooctonate aldolase (A8EXC8; by sequence model)
- Rickettsia conorii (strain ATCC VR-613 / Malish 7): kdsA, 2-dehydro-3-deoxyphosphooctonate aldolase (Q92JH7; by sequence model)
- Rickettsia felis (strain ATCC VR-1525 / URRWXCal2) (Rickettsia azadi): kdsA, 2-dehydro-3-deoxyphosphooctonate aldolase (Q4UN94; by sequence model)
- Rickettsia peacockii (strain Rustic): kdsA, 2-dehydro-3-deoxyphosphooctonate aldolase (C4K181; by sequence model)
- Rickettsia prowazekii (strain Madrid E): kdsA, 2-dehydro-3-deoxyphosphooctonate aldolase (Q9ZE84)
- Rickettsia rickettsii (strain Iowa): kdsA, 2-dehydro-3-deoxyphosphooctonate aldolase (B0BW09; by sequence model)
- Rickettsia rickettsii (strain Sheila Smith): kdsA, 2-dehydro-3-deoxyphosphooctonate aldolase (A8GQM3; by sequence model)
- Rickettsia typhi (strain ATCC VR-144 / Wilmington): kdsA, 2-dehydro-3-deoxyphosphooctonate aldolase (Q68XT6; by sequence model)
- Salmonella agona (strain SL483): kdsA, 2-dehydro-3-deoxyphosphooctonate aldolase (B5F4I0; by sequence model)
- Salmonella arizonae (strain ATCC BAA-731 / CDC346-86 / RSK2980): kdsA, 2-dehydro-3-deoxyphosphooctonate aldolase (A9MPA5; by sequence model)
- Salmonella choleraesuis (strain SC-B67): kdsA, 2-dehydro-3-deoxyphosphooctonate aldolase (Q57NN9; by sequence model)
- Salmonella dublin (strain CT_02021853): kdsA, 2-dehydro-3-deoxyphosphooctonate aldolase (B5FU23; by sequence model)
- Salmonella enteritidis PT4 (strain P125109): kdsA, 2-dehydro-3-deoxyphosphooctonate aldolase (B5R3K3; by sequence model)
- Salmonella gallinarum (strain 287/91 / NCTC 13346): kdsA, 2-dehydro-3-deoxyphosphooctonate aldolase (B5R6I4; by sequence model)
- Salmonella heidelberg (strain SL476): kdsA, 2-dehydro-3-deoxyphosphooctonate aldolase (B4TKA0; by sequence model)
- Salmonella newport (strain SL254): kdsA, 2-dehydro-3-deoxyphosphooctonate aldolase (B4SUF8; by sequence model)
- Salmonella paratyphi A (strain AKU_12601): kdsA, 2-dehydro-3-deoxyphosphooctonate aldolase (B5BI79; by sequence model)
- Salmonella paratyphi A (strain ATCC 9150 / SARB42): kdsA, 2-dehydro-3-deoxyphosphooctonate aldolase (Q5PNK8; by sequence model)
- Salmonella paratyphi B (strain ATCC BAA-1250 / SPB7): kdsA, 2-dehydro-3-deoxyphosphooctonate aldolase (A9MW08; by sequence model)
- Salmonella paratyphi C (strain RKS4594): kdsA, 2-dehydro-3-deoxyphosphooctonate aldolase (C0Q363; by sequence model)
- Salmonella schwarzengrund (strain CVM19633): kdsA, 2-dehydro-3-deoxyphosphooctonate aldolase (B4TXT8; by sequence model)
- Salmonella typhi: kdsA, 2-dehydro-3-deoxyphosphooctonate aldolase (P65216; by sequence model)
- Salmonella typhimurium (strain LT2 / SGSC1412 / ATCC 700720): kdsA, 2-dehydro-3-deoxyphosphooctonate aldolase (P65215; by sequence model)
- Serratia proteamaculans (strain 568): kdsA, 2-dehydro-3-deoxyphosphooctonate aldolase (A8GDA7; by sequence model)
- Shewanella amazonensis (strain ATCC BAA-1098 / SB2B): kdsA, 2-dehydro-3-deoxyphosphooctonate aldolase (A1S8Q7; by sequence model)
- Shewanella baltica (strain OS155 / ATCC BAA-1091): kdsA, 2-dehydro-3-deoxyphosphooctonate aldolase (A3D0G8; by sequence model)
- Shewanella baltica (strain OS185): kdsA, 2-dehydro-3-deoxyphosphooctonate aldolase (A6WSE4; by sequence model)
- Shewanella baltica (strain OS195): kdsA, 2-dehydro-3-deoxyphosphooctonate aldolase (A9L2C8; by sequence model)
- Shewanella baltica (strain OS223): kdsA, 2-dehydro-3-deoxyphosphooctonate aldolase (B8E809; by sequence model)
- Shewanella denitrificans (strain OS217 / ATCC BAA-1090 / DSM 15013): kdsA, 2-dehydro-3-deoxyphosphooctonate aldolase (Q12QR3; by sequence model)
- Shewanella frigidimarina (strain NCIMB 400): kdsA, 2-dehydro-3-deoxyphosphooctonate aldolase (Q087H9; by sequence model)
- Shewanella halifaxensis (strain HAW-EB4): kdsA, 2-dehydro-3-deoxyphosphooctonate aldolase (B0TR22; by sequence model)
- Shewanella loihica (strain ATCC BAA-1088 / PV-4): kdsA, 2-dehydro-3-deoxyphosphooctonate aldolase (A3QH22; by sequence model)
- Shewanella oneidensis (strain ATCC 700550 / JCM 31522 / CIP 106686 / LMG 19005 / NCIMB 14063 / MR-1): kdsA, 2-dehydro-3-deoxyphosphooctonate aldolase (Q8EAR9; by sequence model)
- Shewanella pealeana (strain ATCC 700345 / ANG-SQ1): kdsA, 2-dehydro-3-deoxyphosphooctonate aldolase (A8H7A0; by sequence model)
- Shewanella piezotolerans (strain WP3 / JCM 13877): kdsA, 2-dehydro-3-deoxyphosphooctonate aldolase (B8CKA0; by sequence model)
- Shewanella putrefaciens (strain CN-32 / ATCC BAA-453): kdsA, 2-dehydro-3-deoxyphosphooctonate aldolase (A4Y3K6; by sequence model)
- Shewanella sediminis (strain HAW-EB3): kdsA, 2-dehydro-3-deoxyphosphooctonate aldolase (A8FYY1; by sequence model)
- Shewanella sp. (strain ANA-3): kdsA, 2-dehydro-3-deoxyphosphooctonate aldolase (A0KT94; by sequence model)
- Shewanella sp. (strain MR-4): kdsA, 2-dehydro-3-deoxyphosphooctonate aldolase (Q0HFD4; by sequence model)
- Shewanella sp. (strain MR-7): kdsA, 2-dehydro-3-deoxyphosphooctonate aldolase (Q0HYK2; by sequence model)
- Shewanella sp. (strain W3-18-1): kdsA, 2-dehydro-3-deoxyphosphooctonate aldolase (A1RND3; by sequence model)
- Shewanella woodyi (strain ATCC 51908 / MS32): kdsA, 2-dehydro-3-deoxyphosphooctonate aldolase (B1KDA1; by sequence model)
- Shigella boydii serotype 18 (strain CDC 3083-94 / BS512): kdsA, 2-dehydro-3-deoxyphosphooctonate aldolase (B2TZW3; by sequence model)
- Shigella boydii serotype 4 (strain Sb227): kdsA, 2-dehydro-3-deoxyphosphooctonate aldolase (Q31ZQ8; by sequence model)
- Shigella dysenteriae serotype 1 (strain Sd197): kdsA, 2-dehydro-3-deoxyphosphooctonate aldolase (Q32GZ2; by sequence model)
- Shigella flexneri: kdsA, 2-dehydro-3-deoxyphosphooctonate aldolase (P0A716)
- Shigella flexneri serotype 5b (strain 8401): kdsA, 2-dehydro-3-deoxyphosphooctonate aldolase (Q0T5I0; by sequence model)
- Shigella sonnei (strain Ss046): kdsA, 2-dehydro-3-deoxyphosphooctonate aldolase (Q3Z0T2; by sequence model)
- Sodalis glossinidius (strain morsitans): kdsA, 2-dehydro-3-deoxyphosphooctonate aldolase (Q2NRS7; by sequence model)
- Stenotrophomonas maltophilia (strain K279a): kdsA, 2-dehydro-3-deoxyphosphooctonate aldolase (B2FK85; by sequence model)
- Stenotrophomonas maltophilia (strain R551-3): kdsA, 2-dehydro-3-deoxyphosphooctonate aldolase (B4SR83; by sequence model)
- Stutzerimonas stutzeri (strain A1501) (Pseudomonas stutzeri): kdsA, 2-dehydro-3-deoxyphosphooctonate aldolase (A4VJU0; by sequence model)
- Synechococcus elongatus (strain ATCC 33912 / PCC 7942 / FACHB-805) (Anacystis nidulans R2): kdsA, 2-dehydro-3-deoxyphosphooctonate aldolase (Q31KV0; by sequence model)
- Synechococcus sp. (strain ATCC 27144 / PCC 6301 / SAUG 1402/1) (Anacystis nidulans): kdsA, 2-dehydro-3-deoxyphosphooctonate aldolase (Q5N119; by sequence model)
- Synechococcus sp. (strain WH7803): kdsA, 2-dehydro-3-deoxyphosphooctonate aldolase (A5GI92; by sequence model)
- Syntrophobacter fumaroxidans (strain DSM 10017 / MPOB): kdsA, 2-dehydro-3-deoxyphosphooctonate aldolase (A0LK05; by sequence model)
- Syntrophotalea carbinolica (strain DSM 2380 / NBRC 103641 / GraBd1) (Pelobacter carbinolicus): kdsA, 2-dehydro-3-deoxyphosphooctonate aldolase (Q3A372; by sequence model)
- Thioalkalivibrio sulfidiphilus (strain HL-EbGR7): kdsA, 2-dehydro-3-deoxyphosphooctonate aldolase (B8GQ74; by sequence model)
- Thiobacillus denitrificans (strain ATCC 25259 / T1): kdsA, 2-dehydro-3-deoxyphosphooctonate aldolase (Q3SL44; by sequence model)
- Trichlorobacter lovleyi (strain ATCC BAA-1151 / DSM 17278 / SZ) (Geobacter lovleyi): kdsA, 2-dehydro-3-deoxyphosphooctonate aldolase (B3E467; by sequence model)
- Variovorax paradoxus (strain S110): kdsA, 2-dehydro-3-deoxyphosphooctonate aldolase (C5CSV4; by sequence model)
- Verminephrobacter eiseniae (strain EF01-2): kdsA, 2-dehydro-3-deoxyphosphooctonate aldolase (A1WL88; by sequence model)
- Vesicomyosocius okutanii subsp. Calyptogena okutanii (strain HA): kdsA, 2-dehydro-3-deoxyphosphooctonate aldolase (A5CW13; by sequence model)
- Vibrio atlanticus (strain LGP32) (Vibrio splendidus (strain Mel32)): kdsA, 2-dehydro-3-deoxyphosphooctonate aldolase (B7VKH7; by sequence model)
- Vibrio campbellii (strain ATCC BAA-1116): kdsA, 2-dehydro-3-deoxyphosphooctonate aldolase (A7MY69; by sequence model)
- Vibrio cholerae serotype O1 (strain ATCC 39315 / El Tor Inaba N16961): kdsA, 2-dehydro-3-deoxyphosphooctonate aldolase (Q9KQ29; by sequence model)
- Vibrio cholerae serotype O1 (strain ATCC 39541 / Classical Ogawa 395 / O395): kdsA, 2-dehydro-3-deoxyphosphooctonate aldolase (A5F692; by sequence model)
- Vibrio cholerae serotype O1 (strain M66-2): kdsA, 2-dehydro-3-deoxyphosphooctonate aldolase (C3LPI0; by sequence model)
- Vibrio parahaemolyticus serotype O3:K6 (strain RIMD 2210633): kdsA, 2-dehydro-3-deoxyphosphooctonate aldolase (Q87RN0; by sequence model)
- Vibrio vulnificus (strain CMCP6): kdsA, 2-dehydro-3-deoxyphosphooctonate aldolase (Q8DFG3; by sequence model)
- Vibrio vulnificus (strain YJ016): kdsA, 2-dehydro-3-deoxyphosphooctonate aldolase (Q7MMY2; by sequence model)
- Wolinella succinogenes (strain ATCC 29543 / DSM 1740 / CCUG 13145 / JCM 31913 / LMG 7466 / NCTC 11488 / FDC 602W) (Vibrio succinogenes): kdsA, 2-dehydro-3-deoxyphosphooctonate aldolase (Q7MAF1; by sequence model)
- Xanthomonas campestris pv. campestris (strain 8004): kdsA, 2-dehydro-3-deoxyphosphooctonate aldolase (Q4UTP0; by sequence model)
- Xanthomonas campestris pv. campestris (strain ATCC 33913 / DSM 3586 / NCPPB 528 / LMG 568 / P 25): kdsA, 2-dehydro-3-deoxyphosphooctonate aldolase (Q8P9Z5; by sequence model)
- Xanthomonas campestris pv. campestris (strain B100): kdsA, 2-dehydro-3-deoxyphosphooctonate aldolase (B0RUK2; by sequence model)
- Xanthomonas citri pv. citri (strain 306): kdsA, 2-dehydro-3-deoxyphosphooctonate aldolase (Q8PLS2; by sequence model)
- Xanthomonas euvesicatoria pv. vesicatoria (strain 85-10) (Xanthomonas campestris pv. vesicatoria): kdsA, 2-dehydro-3-deoxyphosphooctonate aldolase (Q3BUT2; by sequence model)
- Xanthomonas oryzae pv. oryzae (strain MAFF 311018): kdsA, 2-dehydro-3-deoxyphosphooctonate aldolase (Q2P1K6; by sequence model)
- Xanthomonas oryzae pv. oryzae (strain PXO99A): kdsA, 2-dehydro-3-deoxyphosphooctonate aldolase (B2SUA4; by sequence model)
- Xylella fastidiosa (strain 9a5c): kdsA, 2-dehydro-3-deoxyphosphooctonate aldolase (Q9PDU0; by sequence model)
- Xylella fastidiosa (strain M12): kdsA, 2-dehydro-3-deoxyphosphooctonate aldolase (B0U657; by sequence model)
- Xylella fastidiosa (strain M23): kdsA, 2-dehydro-3-deoxyphosphooctonate aldolase (B2I936; by sequence model)
- Xylella fastidiosa (strain Temecula1 / ATCC 700964): kdsA, 2-dehydro-3-deoxyphosphooctonate aldolase (Q87DY7; by sequence model)
- Yersinia enterocolitica serotype O:8 / biotype 1B (strain NCTC 13174 / 8081): kdsA, 2-dehydro-3-deoxyphosphooctonate aldolase (A1JRS8; by sequence model)
- Yersinia pestis: kdsA, 2-dehydro-3-deoxyphosphooctonate aldolase (Q8ZEX4; by sequence model)
- Yersinia pestis (strain Pestoides F): kdsA, 2-dehydro-3-deoxyphosphooctonate aldolase (A4TJN3; by sequence model)
- Yersinia pestis bv. Antiqua (strain Angola): kdsA, 2-dehydro-3-deoxyphosphooctonate aldolase (A9QZ04; by sequence model)
- Yersinia pestis bv. Antiqua (strain Antiqua): kdsA, 2-dehydro-3-deoxyphosphooctonate aldolase (Q1C850; by sequence model)
- Yersinia pestis bv. Antiqua (strain Nepal516): kdsA, 2-dehydro-3-deoxyphosphooctonate aldolase (Q1CJJ7; by sequence model)
- Yersinia pseudotuberculosis serotype I (strain IP32953): kdsA, 2-dehydro-3-deoxyphosphooctonate aldolase (Q66AX1; by sequence model)
- Yersinia pseudotuberculosis serotype IB (strain PB1/+): kdsA, 2-dehydro-3-deoxyphosphooctonate aldolase (B2K2Z4; by sequence model)
- Yersinia pseudotuberculosis serotype O:1b (strain IP 31758): kdsA, 2-dehydro-3-deoxyphosphooctonate aldolase (A7FIF7; by sequence model)
- Yersinia pseudotuberculosis serotype O:3 (strain YPIII): kdsA, 2-dehydro-3-deoxyphosphooctonate aldolase (B1JM81; by sequence model)

Literature: PMID:12754267, PMID:11904225, PMID:1371194, PMID:15070398, PMID:16023668, PMID:17381075
